Organism: Erwinia rhapontici (Pectobacterium rhapontici)

Member: Alpha-glucosidase, gene palH, UniProt Q9AI65, EC 3.2.1.20
  Hydrolysis of terminal, non-reducing (1->4)-linked alpha-D-glucose residues with release of alpha-D-glucose. PMID:19625389
  Cofactors: Mn(2+), Co(2+), Ca(2+), Fe(2+), Mg(2+), Sr(2+), Ni(2+), NAD(+)
  Regulation: Is inhibited by EDTA in vitro.
  Function: Alpha-glucosidase with broad specificity. Hydrolyzes maltose, palatinose, maltulose, trehalose, trehalulose, turanose, leucrose, sucrose and maltitol. Is not active against alpha-galactosides, e.g. melibiose, and alpha-mannosides. Shows an obligate requirement for an O-alpha-glycosidic linkage, since it is not able to cleave beta-glycosidic bonds (cellobiose, gentiobiose, lactose, sophorose or laminaribiose). Cannot hydrolyze phosphorylated alpha-glucosides derivatives. Seems to be involved in the degradation of palatinose, a sucrose isomer that is formed as a reserve material under conditions of excess carbon availability, sequestered in a form unavailable to competitors such as fungi or the host plant, and whose consumption appears to be postponed until the preferentially metabolized carbon source (e.g. sucrose) is depleted.
  Evidence for the pathway: experimental (PMID:11274100)
Member: Palatinase, gene palQ, UniProt Q9AI62, EC 3.2.1.219
  6-O-alpha-D-glucopyranosyl-D-fructose + H2O => alpha-D-glucose + D-fructose [RHEA:68808] PMID:11274100
  Evidence for the pathway: experimental (PMID:11274100)

Pathway: palatinose degradation (glycan degradation) in Erwinia rhapontici (Pectobacterium rhapontici).
